# EGLN3 (egl-9 family hypoxia inducible factor 3)

Organism: Homo sapiens
Source: CollecTRI2
Regulator class: candidate transcription cofactor
Content: signed links from curated resources and from text mining of abstracts (ExTRI2); counts in brackets are statements of an increase or a decrease

Activated targets (18):
- ABHD16A (abhydrolase domain containing 16A, phospholipase): ExTRI2; PMID 33875796
- ADAMTS5 (ADAM metallopeptidase with thrombospondin type 1 motif 5): ExTRI2; PMID 22948157
- ALB (albumin): ExTRI2; PMID 19737309
- ATF4 (activating transcription factor 4): ExTRI2 (4 up, 2 down); PMID 21951999, 19922526, 17684156
- COXFA4L2 (cytochrome c oxidase hypoxia associated subunit FA4L2): ExTRI2; PMID 35929074
- CRTC2 (CREB regulated transcription coactivator 2): ExTRI2; PMID 37252972
- EPAS1 (endothelial PAS domain protein 1): ExTRI2 (5 up, 2 down); PMID 33799686, 30617181, 29206844, 22488178
- FOXP3 (forkhead box P3): ExTRI2; PMID 27331863
- GPD2 (glycerol-3-phosphate dehydrogenase 2): ExTRI2; PMID 34098990
- IRF7 (interferon regulatory factor 7): ExTRI2; PMID 31904147
- LDHA (lactate dehydrogenase A): ExTRI2; PMID 21785006
- MMP13 (matrix metallopeptidase 13): ExTRI2; PMID 22948157
- MYOD1 (myogenic differentiation 1): ExTRI2; PMID 17344222
- MYOG (myogenin): ExTRI2; PMID 17344222
- PDK1 (pyruvate dehydrogenase kinase 1): ExTRI2; PMID 21785006
- PTGS2 (prostaglandin-endoperoxide synthase 2): ExTRI2; PMID 22948157
- RHOA (ras homolog family member A): ExTRI2; PMID 33875796
- SDC4 (syndecan 4): ExTRI2; PMID 22948157

Repressed targets (22):
- ACAN (aggrecan): ExTRI2; PMID 22948157
- AKT1 (AKT serine/threonine kinase 1): ExTRI2; PMID 24037093
- BAX (BCL2 associated X, apoptosis regulator): ExTRI2; PMID 35425766
- BCL2 (BCL2 apoptosis regulator): ExTRI2 (0 up, 2 down); PMID 35425766, 26921340
- CD24 (CD24 molecule): ExTRI2; PMID 26372732
- CDKN1B (cyclin dependent kinase inhibitor 1B): ExTRI2; PMID 26223520
- CTNNB1 (catenin beta 1): ExTRI2; PMID 23533015
- DCTN6 (dynactin subunit 6): ExTRI2 (0 up, 6 down); PMID 26223520, 22087251
- DDIT3 (DNA damage inducible transcript 3): ExTRI2; PMID 19922526
- EGF (epidermal growth factor): ExTRI2; PMID 33799686
- EGFR (epidermal growth factor receptor): ExTRI2 (1 up, 1 down); PMID 25420589, 30555241, 25420773
- HIF1A (hypoxia inducible factor 1 subunit alpha): ExTRI2 (3 up, 18 down); PMID 31656668, 28901473, 24755992, 25542265, 22451659, 22481471, 33039559, 27331863 and 15 more
- IRS2 (insulin receptor substrate 2): ExTRI2; PMID 24037093
- KMT2A (lysine methyltransferase 2A): ExTRI2; PMID 37075125
- MCL1 (MCL1 apoptosis regulator, BCL2 family member): ExTRI2 (0 up, 2 down); PMID 26921340
- OCLN (occludin): ExTRI2 (1 up, 1 down); PMID 26124271
- PAX2 (paired box 2): ExTRI2; PMID 21575608
- PKM (pyruvate kinase M1/2): ExTRI2 (0 up, 2 down); PMID 31656668, 23200187
- PROM1 (prominin 1): ExTRI2 (1 up, 1 down); PMID 36882523
- SIAH2 (siah E3 ubiquitin protein ligase 2): ExTRI2; PMID 35994813, 25202994
- TGFA (transforming growth factor alpha): ExTRI2; PMID 29339541
- VEGFA (vascular endothelial growth factor A): ExTRI2 (0 up, 3 down); PMID 28901473, 20978507, 25542265, 21785006, 33039559, 21671771

Targets with no sign in the literature, given a positive sign by the database's default rules (2):
- TP53 (tumor protein p53): ExTRI2; PMID 30067985
- ADRB2 (adrenoceptor beta 2): ExTRI2; PMID 19903936, 19584355
